Biotin transport and metabolism

Organism: Homo sapiens
Source: Reactome R-HSA-196780; GO: biotin metabolic process (GO:0006768)

Biotin (Btn) is an essential cofactor in a variety of carboxylation reactions (Zempleni et al. 2009). Humans cannot synthesize Btn but it is abundant in the human diet and can be taken up from the intestinal lumen by the SLC5A6 transporter. Its uptake, intracellular translocation, covalent conjugation to apoenzymes, and salvage are described here.
PMID: 19319844

Parent pathway: Metabolism of water-soluble vitamins and cofactors

Steps, following the curated links (steps without a link are placed after those that make their inputs):

Reaction 1: SLC5A6 cotransports extracellular Btn and 2xNa+ to cytosol
2 Na+ [extracellular region] + Btn [extracellular region] -> Btn [cytosol] + 2 Na+ [cytosol]
Catalyst: SLC5A6:PDZD11 [plasma membrane], sodium-dependent multivitamin transmembrane transporter activity
The plasma membrane-associated transport protein SLC5A6 (aka sodium-dependent multivitamin transporter, SMVT) mediates the uptake of one molecule of biotin (Btn) and two sodium ions from the extracellular space to the cytosol. Limited Northern blotting studies suggest that SLC5A6 is widely expressed and abundant in placenta, liver and small intestine. SLC5A6 may thus play a central role in Btn uptake from dietary sources. SLC5A6 also mediates the uptake of pantothenate and lipoate (Prasad et al. 1999, Wang et al. 1999, Balamurugan et al. 2003). PDZ domain-containing protein 11 (PDZD11 aka AIPP1) is a cytosolic protein with a single PDZ domain which can bind to the C-terminal class 1 PDZ binding motif of SLC5A6, resulting in a significant induction of vitamin uptake over that with SLC5A6 alone (Nabokina et al. 2011).
Where:
  Btn = biotin
  SLC5A6:PDZD11 = complex of SLC5A6, PDZD11
PMID: 10329687, 10334869, 21183659, 12646417
Followed by: step 6, step 4, step 11, step 2, step 3

Reaction 2: HLCS biotinylates 6xMCCC1:6xMCCC2
6 Btn + 6xMCCC1:6xMCCC2 + 6 ATP -> 6x(Btn-MCCC1:MCCC2) + 6 AMP + 6 PPi
Takes place in: cytosol
Catalyst: HLCS, biotin--[biotin carboxyl-carrier protein] ligase activity (EC 6.3.4.-)
Biotin (Btn) acts as a coenzyme to 4 carboxylases which exist in their inactive apo forms. In the cytosol, these apo carboxylases are biotinylated to their active halo forms by the activity of biotin-protein ligase (HCLS) (Ingaramo & Beckett 2012, Hiratsuka et al. 1998, Bailey et al. 2010). HCLS is localised to the cytosol and mitochondrion so can perform this activity in either of these locations. Defects in HLCS causes holocarboxylase synthetase deficiency (HLCS deficiency aka biotin-responsive multiple carboxylase deficiency; MIM:253270). HLCS deficiency is an autosomal recessive disorder whereby deficient HLCS activity results in reduced activity of multiple carboxylases. Symptoms include metabolic acidosis, organic aciduria, lethargy, hypotonia, convulsions and dermatitis (Suzuki et al. 2005). Methylcrotonoyl-CoA carboxylase is most likely functional as a dodecamer, composed of 6 Btn-containing alpha subunits (MCCC1) and six beta subunits (MCCC2). The exact order in which this complex is constructed is unknown.
Where:
  6xMCCC1:6xMCCC2 = complex of 6 MCCC2, 6 MCCC1
  6x(Btn-MCCC1:MCCC2) = complex of 6 MCCC2, 6 Btn-MCCC1
  Btn-MCCC1: with N6-biotinyl-L-lysine at 681
PMID: 22123817, 9630604, 16134170, 20153287
Followed by: step 10, step 7

Reaction 3: HLCS biotinylates 6x(PCCA:PCCB)
6 Btn + 6 ATP + 6x(PCCA:PCCB) -> 6 AMP + 6x(Btn-PCCA:PCCB) + 6 PPi
Takes place in: cytosol
Catalyst: HLCS, biotin--[biotin carboxyl-carrier protein] ligase activity (EC 6.3.4.-)
Biotin (Btn) acts as a coenzyme to 4 carboxylases which exist in their inactive apo forms. These apo-carboxylases are biotinylated to their active halo forms by the activity of biotin-protein ligase (HCLS) (Ingaramo & Beckett 2012, Hiratsuka et al. 1998, Bailey et al. 2010). HCLS is localised to the cytosol and mitochondrion so can perform this activity in either of these locations. Defects in HLCS causes holocarboxylase synthetase deficiency (HLCS deficiency aka biotin-responsive multiple carboxylase deficiency; MIM:253270). HLCS deficiency is an autosomal recessive disorder whereby deficient HLCS activity results in reduced activity of multiple carboxylases. Symptoms include metabolic acidosis, organic aciduria, lethargy, hypotonia, convulsions and dermatitis (Suzuki et al. 2005). Propionyl-CoA carboxylase is most likely functional as a dodecamer, composed of six Btn-containing alpha subunits (PCCA) and six beta subunits (PCCB). The exact order in which this complex is constructed is unknown.
Where:
  6x(PCCA:PCCB) = complex of 6 PCCA:PCCB
  PCCA:PCCB = complex of PCCB, PCCA
  6x(Btn-PCCA:PCCB) = complex of 6 Btn-PCCA:PCCB
  Btn-PCCA:PCCB = complex of Btn-PCCA, PCCB
  Btn-PCCA: with N6-biotinyl-L-lysine at 694
PMID: 22123817, 9630604, 16134170, 20153287
Followed by: step 10, step 7

Reaction 4: HLCS biotinylates ACACA:Mn2+
Btn + ACACA:2Mn2+ + ATP -> AMP + Btn-ACACA:2Mn2+ + PPi
Takes place in: cytosol
Catalyst: HLCS, biotin--[biotin carboxyl-carrier protein] ligase activity (EC 6.3.4.-)
Biotin (Btn) acts as a coenzyme for 5 carboxylases that exist in their inactive apo forms. In the cytosol and mitochondrion, these apo-carboxylases are biotinylated to their active holo forms by the activity of biotin protein ligase (HCLS) (Ingaramo & Beckett 2012, Bailey et al. 2010, Hiratsuka et al. 1998). Defects in HLCS causes holocarboxylase synthetase deficiency (HLCS deficiency aka early-onset multiple carboxylase deficiency; MIM:253270). HLCS deficiency is an autosomal recessive disorder whereby deficient HLCS activity results in reduced activity of all five carboxylases. Symptoms include metabolic acidosis, organic aciduria, lethargy, hypotonia, convulsions and dermatitis (Suzuki et al. 2005). The first committed step in the synthesis of fatty acids is performed by the biotin-dependent enzyme acetyl CoA carboxylase [EC 6.4.1.2]. Acetyl CoA carboxylases 1 and 2 (ACACA and ACACB) have one Btn moiety covalently attached to each subunit (Abu-Elheiga et al. 1995). Eukaryotic acetyl-CoA carboxylases are heterodimers that can form catalytically active extended oligomers (Weatherly et al. 2004). Unlike the other biotin-dependent carboxylases that reside inside the mitochondrion, ACACA and B are located in the cytosol (shown here) and outer mitochondrial membrane respectively (Abu-Elheiga et al. 2000).
Where:
  ACACA:2Mn2+ = complex of ACACA, 2 Mn2+
  Btn-ACACA:2Mn2+ = complex of Btn-ACACA, 2 Mn2+
  Btn-ACACA: with N6-biotinyl-L-lysine at 786
PMID: 10677481, 14766011, 22123817, 9630604, 7732023, 16134170, 20153287
Follows, from another pathway: Transcriptional activation of ACACA by ChREBP:MLX (in ChREBP activates metabolic gene expression)
Followed by: step 5

Reaction 5: An unknown protease degrades ACACA
Btn-ACACA:2Mn2+ -> BCTN
Takes place in: cytosol
Catalyst: unknown peptidase, peptidase activity (EC 3.4)
Cytosolic acetyl-CoA carboxylases 1 and 2 (Btn-ACACA/B:2Mn2+) are degraded proteolytically to biocytin (BCTN aka biotinyl-lysine) or small biotinyl peptides (not shown here) by an unknown protease (Chandler & Ballard 1985, Hymes & Wolf 1996, Hymes & Wolf 1999).
Where:
  BCTN = biocytin zwitterion
PMID: 10064314, 8930409, 2868710
Followed by: step 8

Reaction 6: HLCS biotinylates PC:Mn2+
4 Btn + 4x(PC:Mn2+) + 4 ATP -> 4 AMP + 4x(Btn-PC:Mn2+) + 4 PPi
Takes place in: cytosol
Catalyst: HLCS, biotin--[biotin carboxyl-carrier protein] ligase activity (EC 6.3.4.-)
Biotin (Btn) acts as a coenzyme to 4 carboxylases which exist in their inactive apo forms. In the cytosol, these apo-carboxylases are biotinylated to their active halo forms by the activity of biotin-protein ligase (HCLS) (Ingaramo & Beckett 2012, Hiratsuka et al. 1998, Bailey et al. 2010). HCLS is localised to the cytosol and mitochondrion so can perform this activity in either of these locations. Defects in HLCS causes holocarboxylase synthetase deficiency (HLCS deficiency aka biotin-responsive multiple carboxylase deficiency; MIM:253270). HLCS deficiency is an autosomal recessive disorder whereby deficient HLCS activity results in reduced activity of multiple carboxylases. Symptoms include metabolic acidosis, organic aciduria, lethargy, hypotonia, convulsions and dermatitis (Suzuki et al. 2005). Pyruvate carboxylase (PC) is homotetrameric, binds 1 Mn2+ and 1 Btn per PC subunit (Xiang & Tong 2008). The exact order in which this complex is constructed is unknown.
Where:
  4x(PC:Mn2+) = complex of 4 Mn2+, 4 PC
  4x(Btn-PC:Mn2+) = complex of 4 Mn2+, 4 Btn-PC
  Btn-PC: with N6-biotinyl-L-lysine at 1144
PMID: 18297087, 22123817, 9630604, 16134170, 20153287
Followed by: step 10, step 7

Reaction 7: An unknown protease degrades hCBXs
mitochondrial holocarboxylases -> BCTN
Takes place in: mitochondrial matrix
Catalyst: unknown peptidase, peptidase activity (EC 3.4)
The mitochondrial holocarboxylases (hCBXs) propionyl-CoA carboxylase, methylcrotonoyl-CoA carboxylase and pyruvate carboxylase are degraded proteolytically to biocytin (BCTN aka biotinyl-lysine) or small biotinyl peptides (not shown here) (Chandler & Ballard 1985, Hymes & Wolf 1996, Hymes & Wolf 1999).
Where:
  mitochondrial holocarboxylases = any of 6x(Btn-MCCC1:MCCC2), 4x(Btn-PC:Mn2+), 6x(Btn-PCCA:PCCB)
PMID: 10064314, 8930409, 2868710
Followed by: step 8

Reaction 8: BCTN translocates to extracellular region
BCTN [cytosol] -> BCTN [extracellular region]
After holocarboxylase degradation, biocytin (BCTN) translocates to the extracellular region by an unknown mechanism (Chandler & Ballard 1985).
PMID: 2868710
Followed by: step 9

Reaction 9: Extracellular BTD hydrolyses BCTN
BCTN -> L-Lys + Btn
Takes place in: extracellular region
Catalyst: BTD, biotinidase activity (EC 3.5.1.12)
Human biotinidase (BTD, EC 3.5.1.12) (Cole et al. 1994) catalyzes the hydrolysis of biocytin (BCTN, aka biotinyl-lysine), a product of biotin dependent carboxylase degradation, to biotin (Btn) and lysine. As a result, Btn is again available to be used in the biotinylation of apo-carboxylases in the mitochondrion. BTD is both secreted from various cells and localised in the mitochondria (Wolf & Jensen 2005). BTD deficiency, an autosomal recessive disorder, results in a secondary Btn deficiency that leads to juvenile onset multiple carboxylase deficiency (MIM:253260) (Wolf et al. 1983).
Where:
  L-Lys = L-lysinium(1+)
PMID: 6883721, 16150625, 7509806

Reaction 10: Cytosolic carboxylases translocate to mitochondrial matrix
3 cytosolic halocarboxylases [cytosol] -> mitochondrial holocarboxylases [mitochondrial matrix]
Once biotinylated, three halocarboxylases (hCBXs) are localised to the mitochondrial matrix. The mechanism of transfer is still unclear. Pyruvate carboxylase (PC) is required for gluconeogenesis, lipogenesis, neurotransmitter synthesis and insulin secretion; Methylcrotonyl-CoA carboxylase (MCC) is required for amino acid metabolism; propionyl-CoA carboxylase (PCC) is required for odd-chain fatty acid oxidation (Ingaramo & Beckett 2012, Hiratsuka et al. 1998, Bailey et al. 2010).
Where:
  3 cytosolic halocarboxylases = any of 4x(Btn-PC:Mn2+), 6x(Btn-PCCA:PCCB), 6x(Btn-MCCC1:MCCC2)
PMID: 22123817, 9630604, 20153287

Reaction 11: HLCS biotinylates ACACB
Btn [cytosol] + ACACB:2Mn2+ [mitochondrial outer membrane] + ATP [cytosol] -> AMP [cytosol] + PPi [cytosol] + Btn-ACACB:2Mn2+ [mitochondrial outer membrane]
Catalyst: HLCS [cytosol], biotin--[biotin carboxyl-carrier protein] ligase activity (EC 6.3.4.-)
Biotin (Btn) acts as a coenzyme for 5 carboxylases that exist in their inactive apo forms. In the cytosol and mitochondrion, these apo-carboxylases are biotinylated to their active holo forms by the activity of biotin protein ligase (HCLS) (Ingaramo & Beckett 2012, Bailey et al. 2010, Hiratsuka et al. 1998). Defects in HLCS causes holocarboxylase synthetase deficiency (HLCS deficiency aka early-onset multiple carboxylase deficiency; MIM:253270). HLCS deficiency is an autosomal recessive disorder whereby deficient HLCS activity results in reduced activity of all five carboxylases. Symptoms include metabolic acidosis, organic aciduria, lethargy, hypotonia, convulsions and dermatitis (Suzuki et al. 2005). The first committed step in the synthesis of fatty acids is performed by the biotin-dependent enzyme acetyl CoA carboxylase [EC 6.4.1.2]. Acetyl CoA carboxylases 1 and 2 (ACACA and ACACB) have one Btn moiety covalently attached to each subunit (Abu-Elheiga et al. 1995). Eukaryotic acetyl-CoA carboxylases are heterodimers that can form catalytically active extended oligomers (Weatherly et al. 2004). Unlike the other biotin-dependent carboxylases that reside inside the mitochondrion, ACACA and B are located in the cytosol and outer mitochondrial membrane (shown here) respectively (Abu-Elheiga et al. 2000).
Where:
  ACACB:2Mn2+ = complex of 2 Mn2+, ACACB
  Btn-ACACB:2Mn2+ = complex of Mn2+, Btn-ACACB
  Btn-ACACB: with N6-biotinyl-L-lysine at 929
PMID: 10677481, 14766011, 22123817, 9630604, 7732023, 16134170, 20153287
Follows, from another pathway: Transcriptional activation of ACACB by ChREBP:MLX (in ChREBP activates metabolic gene expression)
Followed by: step 12

Reaction 12: An unknown protease degrades ACACB
Btn-ACACB:2Mn2+ [mitochondrial outer membrane] -> BCTN [cytosol]
Catalyst: unknown peptidase [cytosol], peptidase activity (EC 3.4)
Cytosolic acetyl-CoA carboxylases 1 and 2 (Btn-ACACA/B:2Mn2+) are degraded proteolytically to biocytin (BCTN aka biotinyl-lysine) or small biotinyl peptides (not shown here) by an unknown protease (Chandler & Ballard 1985, Hymes & Wolf 1996, Hymes & Wolf 1999).
PMID: 10064314, 8930409, 2868710

Reaction 13: Mitochondrial BTD hydrolyses BCTN
BCTN -> Btn + L-Lys
Takes place in: mitochondrial matrix
Catalyst: BTD, biotinidase activity (EC 3.5.1.12)
Human biotinidase (BTD, EC 3.5.1.12) (Cole et al. 1994) catalyzes the hydrolysis of biocytin (BCTN, aka biotinyl-lysine), a product of biotin dependent carboxylase degradation, to biotin (Btn) and lysine. As a result, Btn is again available to be used in the biotinylation of apo-carboxylases in the mitochondrion. BTD is both secreted from various cells and localised in the mitochondria (Wolf & Jensen 2005). BTD deficiency, an autosomal recessive disorder, results in a secondary Btn deficiency that leads to juvenile onset multiple carboxylase deficiency (MIM:253260) (Wolf et al. 1983).
PMID: 6883721, 16150625, 7509806

Genes (11): ACACA, ACACB, BTD, HLCS, MCCC1, MCCC2, PC, PCCA, PCCB, PDZD11, SLC5A6